RHEA:87379: (2E)-2-enoyl-CoA carboxylase/reductase

Enzyme classification: EC 1.3.1.129, (2E)-2-enoyl-CoA carboxylase/reductase
Equation: a 2-carboxyacyl-CoA + NADP(+) = a (2E)-enoyl-CoA + CO2 + NADPH
Left side:
- a 2-carboxyacyl-CoA [3-saturated-2-carboxyacyl-CoA(5-)]: CHEBI:747723; formula C25H34N7O19P3SR, charge -5
- NADP(+) [NADP(3−)]: CHEBI:58349; formula C21H25N7O17P3, charge -3; SMILES NC(=O)c1ccc[n+]([C@@H]2O[C@H](COP(=O)([O-])OP(=O)([O-])OC[C@H]3O[C@@H](n4cnc5c(N)ncnc54)[C@H](OP(=O)([O-])[O-])[C@@H]3O)[C@@H](O)[C@H]2O)c1
Right side:
- a (2E)-enoyl-CoA [2,3-trans-enoyl CoA(4−)]: CHEBI:58856; formula C24H33N7O17P3SR, charge -4; SMILES [1*]/C=C/C(=O)SCCNC(=O)CCNC(=O)[C@H](O)C(C)(C)COP(=O)([O-])OP(=O)([O-])OC[C@H]1O[C@@H](n2cnc3c(N)ncnc32)[C@H](O)[C@@H]1OP(=O)([O-])[O-]
- CO2 [carbon dioxide]: CHEBI:16526; formula CO2, charge 0; SMILES O=C=O
- NADPH [NADPH(4−)]: CHEBI:57783; formula C21H26N7O17P3, charge -4; SMILES NC(=O)C1=CN([C@@H]2O[C@H](COP(=O)([O-])OP(=O)([O-])OC[C@H]3O[C@@H](n4cnc5c(N)ncnc54)[C@H](OP(=O)([O-])[O-])[C@@H]3O)[C@@H](O)[C@H]2O)C=CC1
Status: approved, chemically balanced.
Cross-references: MetaCyc RXN-23204; KEGG R13635
General form of 3 reaction(s):
- propylmalonyl-CoA + NADP(+) = (2E)-pentenoyl-CoA + CO2 + NADPH (RHEA:87383)
- butylmalonyl-CoA + NADP(+) = (2E)-hexenoyl-CoA + CO2 + NADPH (RHEA:87387)
- hexylmalonyl-CoA + NADP(+) = (2E)-octenoyl-CoA + CO2 + NADPH (RHEA:87395)

Literature: PMID:21506215, PMID:26378232, PMID:19601645, PMID:22971101
